Vitamin B6 metabolism in Homo sapiens
Subsystem of Human-GEM, a genome-scale metabolic model of Homo sapiens. It holds 11 reactions and 7 genes.

- H2O + pyridoxal-phosphate => Pi + pyridoxal in the cytosol. pyridoxal-5'-phosphate phosphohydrolase (EC 3.1.3.74), encoded by SH3BP1 or PHOSPHO2 or KLHL23 or PDXP. PMID 1322411, 14522954.
- ATP + pyridoxal => ADP + H+ + pyridoxal-phosphate in the cytosol. ATP:pyridoxal 5'-phosphotransferase (EC 2.7.1.35), encoded by PDXK. PMID 6088736.
- H2O + O2 + pyridoxal => 4-pyridoxate + H2O2 in the cytosol. pyridoxal:oxygen 4-oxidoreductase (EC 1.2.3.1), encoded by AOX1.
- ATP + pyridoxine => ADP + H+ + pyridoxine-phosphate in the cytosol. ATP:pyridoxine 5'-phosphotransferase (EC 2.7.1.35), encoded by PDXK. PMID 6088736.
- O2 + pyridoxine-phosphate => H2O2 + pyridoxal-phosphate in the cytosol. pyridoxine 5'-phosphate:oxygen oxidoreductase (EC 1.4.3.5), encoded by PNPO. PMID 6088736, 9601034.
- H2O + pyridoxine-phosphate => Pi + pyridoxine in the cytosol. pyridoxine-5'-phosphate phosphohydrolase (EC 3.1.3.74), encoded by PHOSPHO2 or PDXP.
- O2 + pyridoxine => H2O2 + pyridoxal in the cytosol. pyridoxine:oxygen oxidoreductase (deaminating) (EC 1.1.3.12, 1.4.3.5), encoded by PNPO. PMID 6088736, 9601034.
- ATP + pyridoxamine => ADP + H+ + pyridoxamine-phosphate in the cytosol. ATP:pyridoxal 5'-phosphotransferase (EC 2.7.1.35), encoded by PDXK. PMID 6088736.
- H2O + O2 + pyridoxamine-phosphate => H+ + H2O2 + NH3 + pyridoxal-phosphate in the cytosol. pyridoxamine-5'-phosphate:oxygen oxidoreductase (deaminating) (EC 1.4.3.5), encoded by PNPO. PMID 6088736, 9601034.
- H2O + pyridoxamine-phosphate => Pi + pyridoxamine in the cytosol. pyridoxamine-5'-phosphate phosphohydrolase (EC 3.1.3.74), encoded by PHOSPHO2 or PDXP.
- H2O + O2 + pyridoxamine => H+ + H2O2 + NH3 + pyridoxal in the cytosol. pyridoxamine:oxygen oxidoreductase (deaminating) (EC 1.4.3.5), encoded by PNPO. PMID 6088736, 9601034.

Genes: SH3BP1, PHOSPHO2, KLHL23, PDXP, PDXK, PNPO, AOX1